Reaction: 1,2-Diacyl-sn-glycerol(16:0/14:0) (MNXM1091510) + Phosphatidylcholine(18:1(9Z)/16:0) (MNXM1093763) = 1-18:1(9Z)-2-lysophosphatidylcholine (MNXM1091652) + Triacylglycerol (16:0/14:0/16:0) (MNXM1094172)
Not balanced or not checked.
Compounds:
- 1,2-Diacyl-sn-glycerol(16:0/14:0) (MNXM1091510; biggM:12dgr160140)
- Phosphatidylcholine(18:1(9Z)/16:0) (MNXM1093763; biggM:pc1819Z160)
- 1-18:1(9Z)-2-lysophosphatidylcholine (MNXM1091652; biggM:1agpc181)
- Triacylglycerol (16:0/14:0/16:0) (MNXM1094172; biggM:tag160140160)

The same reaction in each source database:
- BiGG: 1-18:1(9Z)-2-lysophosphatidylcholine + Triacylglycerol (16:0/14:0/16:0) = 1,2-Diacyl-sn-glycerol(16:0/14:0) + Phosphatidylcholine(18:1(9Z)/16:0)

Names: Phospholipid: diacylglycerol acyltransferase (16:0/14:0/16:0)

Source identifiers: BiGG PLDAGAT_PALM_MYRS_PALM_PC_5_c
MetaNetX MNXR162032
